Trichlorfon
Macrobrachium rosenbergii, Comparative Toxicogenomics Database, MeSH D014236

Trichlorfon results in decreased expression of mRNA:
- A2M, BGRP1, PPO1 (PMID 23340335)

Trichlorfon results in decreased activity of protein:
- ACHE (PMID 23340335)

Trichlorfon results in increased activity of protein:
- PPO1 (PMID 23340335)

Trichlorfon affects the expression of mRNA:
- SOD1 (PMID 23340335)

Effects on cell and tissue processes:
- Trichlorfon results in increased superoxide dismutase activity (PMID 23340335)
